Text mining of the figure suggests these Homo sapiens genes: MFAP1, SLTM, SH2D2A, TRMO

Caption: Biosynthetic pathway of ms2ct6A and other t6A derivatives. In bacteria, A37 of tRNAs responsible for ANN codons is modified to t6A by multiple enzymes (TsaB, TsaC, TsaD and TsaE) using L-threonine, bicarbonate and ATP as substrates. In tRNAThr from γ-proteobacteria, t6A37 is methylated by TrmO using AdoMet to form m6t6A37. In certain populations of bacteria, fungi, plant and protists, t6A37 is cyclized by TcdA using ATP to form ct6A37. In organisms bearing an MtaB homolog, t6A37 and ct6A37 in particular tRNAs are 2-thiomethylated by MtaB to form ms2t6A37 and ms2ct6A37, respectively.
Paper: Identification of 2-methylthio cyclic N6-threonylcarbamoyladenosine (ms2ct6A) as a novel RNA modification at position 37 of tRNAs. Byeong-il Kang, et al. Nucleic Acids Res. 2017 Feb 28;45(4):2124-2136. PMC5389704, Figure 8
Pathway figure: Biosynthetic pathway of ms2ct6A and other t6A derivatives
